Pathway figure: Proposed antidiabetic mechanisms of Marantodes pumilum (MP) based on in vitro and in vivo studies
Paper: The Pharmacological Potential of Marantodes pumilum: A Comprehensive Review of Its Medicinal Properties. Siti Hajar Adam, et al. Int J Mol Sci. 2025 Jul;26(13). PMC12249507, F5
Possible Homo sapiens genes, matched automatically to the figure's text: SOD1, SOD2, SOD3, GPX1, GPX2, GPX3, GPX4, GPX5, GPX6, GPX7, GPX8, CAT, CRAT, SLC2A4, SLC2A2, TNF, CHUK, IKBKB, IKBKG, IKBKE, TBK1, RELA, SYT1, GORASP1, WNK1, BAX, NFKB1, RELB, REL, NFKB2, BCL2, CASP1, CASP2, CASP4, CASP5, CASP6, CASP8, CASP9, CASP10, CASP12, CASP14, CASP3, CASP7

Caption: Proposed antidiabetic mechanisms of Marantodes pumilum (MP) based on in vitro and in vivo studies. The pathway diagram illustrates how MP extracts modulate glucose homeostasis through multiple mechanisms including enhanced glucose uptake, reduced inflammation, antioxidant activity, and prevention of β-cell apoptosis. The integrated pathways show MP’s potential in managing both insulin resistance and pancreatic dysfunction associated with diabetes mellitus. Abbreviations: HBA1c, glycated haemoglobin; GLUT, glucose transporter; SOD, superoxide dismutase; CAT, catalase; GPX, glutathione peroxidase; TNF-α, tumour necrosis factor alpha; PGE2, prostaglandin E2; NF-κB, nuclear factor kappa-B; IKKβ, IκB kinase beta; BAX, BCL-2-associated X protein; BCL, B-cell lymphoma; ROS, reactive oxygen species. Arrows: ↑ increase, ↓ decrease
